Mechanisms by which dynamic changes of intestinal microbiome affect serum metabolites in mice infected with S. japonicum after intervention of B. amyloliquefaciens
Multi-omics analyses of Bacillus amyloliquefaciens treated mice infected with Schistosoma japonicum reveal dynamics change of intestinal microbiome and its associations with host metabolism. Hao Chen, et al. PLoS Negl Trop Dis. 2024 Oct;18(10). PMC11515987, F5

Red in pie plot and histogram plot represented cluster 3 while blue represented cluster 1. Different colors of metabolites represented different sources of metabolites, which green meant microbiota-source and red meant host-source. The patterns in the background were intestine, which meant that metabolic pathways derived from gut microbiota could influence serum metabolites in blood vessels. Red up-arrows represented significant enrichment of microbes or genes or metabolites in cluster 1 compared to cluster 3 while blue down-arrows represented significant depletion. Full-line arrows showed that serum metabolites sourced from microbiota could be generated by gut microbiota-derived metabolic pathways mediated by functional genes. Dashed-line arrows meant that serum metabolites from different source had strong correlation with gut microbiota, but can’t find any microbiota-derived relevant differential functional genes
